Kcna1-Stx1b complex
Organism: Rattus norvegicus
Source: CORUM 5.0

Subunits:
1. Kcna1
2. Stx1b